Biosynthesis of anacyclamide A10 in Anabaena sp. 90

Organism: Anabaena sp. 90 (NCBI taxon 46234)
Biosynthetic class: ribosomal, RiPP (RiPP type Cyanobactin; peptidases acyA, acyG)
Locus: FJ461733.2. Evidence linking the locus to the compound: Heterologous expression
Annotation: completeness complete, quality questionable.

Compounds
anacyclamide A10: C49H72N12O14, 1052.5291 Da; SMILES CC[C@H](C)[C@H]1C(=O)N[C@H](C(=O)NCC(=O)N[C@H](C(=O)N2CCC[C@H]2C(=O)N[C@H](C(=O)N3CCC[C@H]3C(=O)N[C@H](C(=O)N[C@H](C(=O)N[C@H](C(=O)N1)CCC(=O)N)CO)[C@@H](C)O)C(C)C)CO)CC4=CNC5=CC=CC=C54; database ids pubchem:102170967

Genes, in cluster order
ADA00385.1 (482 aa, + strand): signal recognition particle protein SRP
acyC (ADA00386.1; 62 aa, - strand): Hypothetical protein
acyB (ADA00387.1; 67 aa, - strand): Hypothetical protein
acyA (ACK37888.2; 658 aa, - strand): N-terminal protease. role: scaffold biosynthesis; domains Peptidase_S8, cyanobactin_synth
acyE (ADA00388.1; 49 aa, + strand): Precursor peptide. role: scaffold biosynthesis; domains cyanobactin_precursor
ADA00389.1 (254 aa, - strand): transposase
acyF (ADA00390.1; 296 aa, + strand): Prenyltransferase. role: tailoring
ADA00391.1 (131 aa, + strand): hypothetical protein
ADA00392.1 (227 aa, + strand): hypothetical protein
ADA00393.1 (201 aa, - strand): hypothetical protein
ADA00394.1 (111 aa, - strand): hypothetical protein
acyG (ADA00395.1; 710 aa, + strand): C-terminal protease. role: scaffold biosynthesis; domains Peptidase_S8, cyanobactin_synth
ADA00396.1 (86 aa, + strand): 30S ribosomal protein S16
ADA00397.1 (128 aa, + strand): hypothetical protein

References: PMID 20008171